Regulon: DVU2394 regulon
Species: Desulfovibrio magneticus RS-1
Database: RegPrecise 3
Biological process: Energy metabolism
Regulator family: Fis
Regulator locus tag: DMR_02400
Regulog: DVU2394 - Desulfovibrionales
Regulator type: Transcription factor
Size: 11 genes in 2 operons
Method: comparative genomics reconstruction; positions are relative to the first gene's start codon

Regulated operons:
Operon hdrC-hdrB-hdrA-hdrD-DMR_01940-DMR_01950-DMR_01960-DMR_01970
  Site: TGTACCAAAATGGCACA at -233 (score 5)
  hdrC (DMR_01900): CoB--CoM heterodisulfide reductase subunit C (EC 1.8.98.1)
  hdrB (DMR_01910): CoB--CoM heterodisulfide reductase subunit B (EC 1.8.98.1)
  hdrA (DMR_01920): CoB--CoM heterodisulfide reductase subunit A (EC 1.8.98.1)
  hdrD (DMR_01930): CoB--CoM heterodisulfide reductase subunit D (EC 1.8.98.1)
  DMR_01940: coenzyme F420 hydrogenase/dehydrogenase beta subunit domain protein
  DMR_01950: heterodisulfide reductase, iron-sulfur binding subunit, putative
  DMR_01960: oxidoreductase FAD/NAD(P)-binding domain protein
  DMR_01970: Rubrerythrin
Operon adh-DMR_02390-DMR_02400
  Site: TGGGTCAAAATGCTCCA at 10 (score 5.1)
  adh (DMR_02380): Alcohol dehydrogenase (EC 1.1.1.1); Acetaldehyde dehydrogenase (EC 1.2.1.10)
  DMR_02390: PAS/PAC sensor signal transduction histidine kinase
  DMR_02400: two component, sigma54 specific, transcriptional regulator, Fis family
